MNXR123077: carnitine O-palmitoyltransferase

Reaction: (R)-carnitine (MNXM1105737) + a long-chain fatty acyl-CoA (MNXM734221) = CoA (MNXM727276) + an O-(long-chain-acyl)-L-carnitine (MNXM743964)
Not balanced or not checked.
EC numbers: 2.3.1.21 (carnitine O-palmitoyltransferase)

The same reaction in each source database:
- MetaCyc RXN-21778: an O-(long-chain-acyl)-L-carnitine + coenzyme A => a long-chain fatty acyl-CoA + L-carnitine
- MetaCyc RXN-9918: a long-chain fatty acyl-CoA + L-carnitine => an O-(long-chain-acyl)-L-carnitine + coenzyme A
- ModelSEED rxn42522: Carnitine + Long-Chain-Acyl-CoAs = CoA + O-Long-Chain-Acyl-L-Carnitines
